MNXR187189: zinc hydrogenphosphate:proton symport

Reaction: PMF [side 1] + zinc hydrogenphosphate [side 1] = PMF [side 2] + zinc hydrogenphosphate [side 2]
Mass and charge balanced. Transport between compartments.

The same reaction in each source database:
- ModelSEED rxn46975 (zinc hydrogenphosphate:proton symport): H+ [outside] + zinc hydrogenphosphate [outside] = H+ [inside] + zinc hydrogenphosphate [inside]
